EC 2.3.1.90: beta-glucogallin O-galloyltransferase

Class: Transferases (EC 2.-.-.-) > Acyltransferases (EC 2.3.-.-) > Transferring groups other than amino-acyl groups (EC 2.3.1.-)
Reaction catalysed:
- 2 1-O-galloyl-beta-D-glucose = 1,6-bis-O-galloyl-beta-D-glucose + D-glucose
Rhea reactions: 2 1-O-galloyl-beta-D-glucose = 1,6-bis-O-galloyl-beta-D-glucose + D-glucose (RHEA:11416)
Comments:
- beta-Glucogallin can act as donor and as acceptor.
- Digalloylglucose can also act as acceptor, with the formation of 1-O,2-O,6-O-trigalloylglucose.
